Adipose- and muscle-derived Wnts trigger pancreatic Beta-cell adaptation to systemic insulin resistance
Adipose- and muscle-derived Wnts trigger pancreatic β-cell adaptation to systemic insulin resistance. Kamil Kozinski, et al. Sci Rep. 2016;6:31553. PMC4985739, Figure 7

In the pre-diabetic state, WAT and skeletal muscle produce more activator (WNT3a) and less inhibitor (WNT4) of canonical Wnt signaling pathway, leading to the upregulation of Wnt signaling in pancreatic β-cells in an endocrine-dependent manner. Activated Wnt pathway triggers the adaptation of β-cells to systemic insulin resistance by increasing insulin secretion and β-cell proliferation. In the diabetic state (induced by 16-week HF diet), insulin-resistant tissues produce less WNT3a and more WNT4, which downregulates Wnt signaling in pancreatic β-cells. The reduction of Wnt pathway activation downregulates β-cell proliferation rate and insulin secretion, thereby negatively affecting β-cell adaptation to systemic insulin resistance and leading to pancreatic islet dysfunction.

Text mining of the figure suggests these Homo sapiens genes: WNT6, WNT3, WNT7A, WNT10A, WNT4, WNT3A, WNT9A, WNT9B, WNT7B, WNT5A, WNT2B, WNT5B, WNT1, WNT8A, WNT2, WNT11, WNT16, WNT8B, WNT10B
